# NFYB
Type: protein
Organism: Homo sapiens
Identifier: P25208
Protein name: Nuclear transcription factor Y subunit beta

Targets:
- NFYB is a component of NFY (complex). PMID 9885213
- NFYB increases the expression of GCH1 by transcriptional regulation (indirect). PMID 15496512
- NFYB increases the expression of GFI1B by transcriptional regulation (indirect). PMID 19965638
- NFYB increases the expression of PHGDH by transcriptional regulation (indirect). PMID 18378410
- NFYB increases the expression of SOX18 by transcriptional regulation (indirect). PMID 18496767